Ube2e3 (MGI:MGI:107412)
Organism: Mus musculus
Type: Gene Ontology causal activity model

Annotated activities:
- Ube2e3 has protein binding; input Ipo11 [physical interaction: PMID 11809816]
- Ube2e3 has ubiquitin conjugating enzyme activity [direct assay: PMID 8576256]
Other statements:
- Ube2e3 (located in nucleus) [direct assay: PMID 11809816]